Curated chemical-gene interactions, Comparative Toxicogenomics Database
Organism: Bos taurus

Effects on cell and tissue processes:
- [Spermine binds to the compound] promotes the reaction [[Adenosine Diphosphate co-treated with ferrous sulfate] results in increased membrane lipid catabolic process] (PMID 8394269)

Compound: Cardiolipins (MeSH D002308)
